Topiramate
KEGG compound C07502

Properties:
Formula: C12H21NO8S
Exact mass: 339.0988
Mol weight: 339.36

Comment:
Same as: D00537

Cross-references:
CAS: 97240-79-4
PubChem: 9705
ChEBI: 63631
PDB-CCD: TOR[PDBj]
J-GLOBAL: J345.989F
